Pathway: tricarboxylic acid cycle
Organism: Cereibacter sphaeroides (strain ATCC 17029 / ATH 2.4.9) (Rhodobacter sphaeroides)

Class: Carbohydrate metabolism

Sub-pathway: succinate from succinyl-CoA (ligase route)
Step 1 of 1: Succinate--CoA ligase [ADP-forming] subunit beta, gene sucC (Rsph17029_2627), UniProt A3PN13, EC 6.2.1.5
  succinyl-CoA + ADP + phosphate => succinate + ATP + CoA [RHEA:17661]
  succinyl-CoA + GDP + phosphate => GTP + succinate + CoA [RHEA:22120]
  Cofactors: Mg(2+)
  Evidence for the pathway: by sequence model
